Butylated Hydroxyanisole
Chlorocebus aethiops, Comparative Toxicogenomics Database, MeSH D002083

Butylated Hydroxyanisole results in decreased expression of mRNA:
- CCNB1, CCND3, CCNE1, SKP2 (PMID 25086368)

Butylated Hydroxyanisole results in increased expression of protein:
- TP53 (PMID 25086368)

Interactions in context:
- [propylparaben co-treated with Butylated Hydroxyanisole] results in increased expression of ATM mRNA (PMID 25086368)
- [propylparaben co-treated with Butylated Hydroxyanisole] results in decreased expression of CCNA2 mRNA (PMID 25086368)
- [propylparaben co-treated with Butylated Hydroxyanisole] results in increased expression of CCNE2 mRNA (PMID 25086368)
- [propylparaben co-treated with Butylated Hydroxyanisole] results in decreased expression of CDC20 mRNA (PMID 25086368)
- [propylparaben co-treated with Butylated Hydroxyanisole] results in decreased expression of CDK1 mRNA (PMID 25086368)
- [propylparaben co-treated with Butylated Hydroxyanisole] results in increased expression of CDKN1A mRNA (PMID 25086368)
- [propylparaben co-treated with Butylated Hydroxyanisole] results in increased expression of CDKN1A protein (PMID 25086368)
- [propylparaben co-treated with Butylated Hydroxyanisole] results in increased expression of CDKN1C mRNA (PMID 25086368)
- [propylparaben co-treated with Butylated Hydroxyanisole] results in increased expression of FOXO3 mRNA (PMID 25086368)
- [propylparaben co-treated with Butylated Hydroxyanisole] results in decreased expression of PLK1 mRNA (PMID 25086368)
- [propylparaben co-treated with Butylated Hydroxyanisole] results in decreased expression of SKP2 mRNA (PMID 25086368)
- [propylparaben co-treated with Butylated Hydroxyanisole] results in increased expression of TGFB2 mRNA (PMID 25086368)
- [propylparaben co-treated with Butylated Hydroxyanisole] results in increased expression of TP53 protein (PMID 25086368)

Effects on cell and tissue processes:
- [propylparaben co-treated with Butylated Hydroxyanisole] results in decreased cell population proliferation, in Vero Cells, Cell Line (PMID 25086368)
- Butylated Hydroxyanisole results in increased cellular response to DNA damage stimulus, in Vero Cells, Cell Line (PMID 25086368)
- [propylparaben co-treated with Butylated Hydroxyanisole] results in increased cellular response to DNA damage stimulus, in Vero Cells, Cell Line (PMID 25086368)
- [propylparaben co-treated with Butylated Hydroxyanisole] results in increased negative regulation of mitotic cell cycle, in Vero Cells, Cell Line (PMID 25086368)
- Butylated Hydroxyanisole results in decreased reactive oxygen species metabolic process, in Vero Cells, Cell Line (PMID 25086368)
- [propylparaben co-treated with Butylated Hydroxyanisole] results in increased reactive oxygen species metabolic process, in Vero Cells, Cell Line (PMID 25086368)
- propylparaben inhibits the reaction [Butylated Hydroxyanisole results in decreased reactive oxygen species metabolic process], in Vero Cells, Cell Line (PMID 25086368)
